Thiotepa
Rattus norvegicus, Comparative Toxicogenomics Database, MeSH D013852

Thiotepa results in decreased lipidation of protein:
- Cd59b (PMID 27931811)

Thiotepa results in increased mutagenesis of gene:
- Hprt1 (PMID 10069464)

Thiotepa results in increased mutagenesis of:
- Piga (PMID 22923490)

Interactions in context:
- Clofibrate promotes the reaction [CYP2B1 protein results in increased oxidation of Thiotepa] (PMID 2105156)
- CYP2B1 protein results in increased oxidation of Thiotepa (PMID 2105156)
- Dexamethasone promotes the reaction [CYP2B1 protein results in increased oxidation of Thiotepa] (PMID 2105156)
- isosafrole promotes the reaction [CYP2B1 protein results in increased oxidation of Thiotepa] (PMID 2105156)
- Phenobarbital promotes the reaction [CYP2B1 protein results in increased oxidation of Thiotepa] (PMID 2105156)
- Thiotepa results in increased mutagenesis of and results in decreased activity of PIGA protein (PMID 27931811)

Effects on cell and tissue processes:
- Thiotepa results in decreased GPI anchor biosynthetic process, in Reticulocytes (PMID 27931811)
